Macrophages, as a Promising Strategy to Targeted Treatment for Colorectal Cancer Metastasis in Tumor Immune Microenvironment
Macrophages, as a Promising Strategy to Targeted Treatment for Colorectal Cancer Metastasis in Tumor Immune Microenvironment. Yingru Zhang, et al. Front Immunol. 2021;12:685978. PMC8313969, F2

Signaling pathways implicated in macrophages in CRC metastasis. Wnt/β-catenin signaling is activated in highly proliferative CRC accompanied by the TAM infiltrates. TAMs upregulate the VEGF-A of CRC cells and activate the NF-κB signaling pathway by secreting IL-6 and IL-8. TAMs produce IL-6 to activate the JAK/STAT3 signaling in CRC cells and lead to the EMT, which in turn lead to the CCL2/5 secreted by CRC cells, to promote macrophage recruitment. Some exosomes carrying miRNAs derived from CRC cells regulate PTEN, by activating the PI3K/Akt signaling to induce M2-like TAM polarization, and in turn, TAMs promote CRC metastasis by enhancing EMT and secreting VEGF. The abnormal activation of the MAPK signaling pathway can induce tumor cell proliferation and participates in the development and metastasis of CRC. TAMs facilitate the EMT program involved in the CRC metastatic process via TGF-β/Smad signaling.

Possible Homo sapiens genes, matched automatically to the figure's text: SMAD3, SMAD2, SMAD7, SMAD4, GSK3B, CTNNB1, CCL2, CCL5, FGFR2, STAT3, MTOR, PTEN, HIF1A, EGFR, IL6R, ELK1
